Src kinases
Signalling relations curated in SPIKE. Organism: Homo sapiens.
implicated in controlling an array of signalling networks regulating metabolism, viability, proliferation, differentiation and migration within many different cell lineages

Family with members: LYN, HCK, BLK, SRC, FYN, YES1, LCK, FGR
Downstream: Src kinases activates (+) ABL1 by phosphorylation [Meyn 2006, PMID 16912036] [Colicelli 2010, PMID 20841568]
Downstream: Src kinases activates (+) PI3K by phosphorylation, acting on PIK3CA [Arcaro 2007, PMID 17275257]
Downstream: Src kinases regulates (effect not stated) CTNNB1 by transcription regulation [Kim 2008, PMID 18815812]